Automatic matches of the figure's words to Homo sapiens gene names (unchecked): CGAS, TRAF6, TLR9, HMGB1, IRF3, TIRAP, MYD88, IRAK4, TAB2, TAB3

Caption: Schematic representation of cGAS-STING and TLR9 signaling in response to the recognition of host-derived self-DNA as a DAMP. The entry of the self-DNA in the cytosol due to mitochondrial damage, nuclear damage, exosome-derived DNA, and the phagocytosis of dead cell does not remain as hidden from cytosolic PRRs. The cGAS identifies them as a potent DAMP in the cytosol and catalyze the cGAMP formation. The cellular exposure to the ionic radiations also induces cytosolic levels of chromatin DNA, which is also recognized by cGAS as a DAMP. The cGAMP is recognized by downstream signaling molecule called STING located in ER. STING activation phosphorylates TBK1 that further activates or phosphorylates IRF3. IRF3 stimulates IRF3 target genes, including ISGs, which also include type 1 IFN. Also, STING activation activates NF-κB target pro-inflammatory genes for cytokines and chemokines. Hence, cGAS-STING signaling plays a crucial role in inflammation, cancer, auto-inflammation and ADs. The cGAMP recognition by STING also induces its autophagosome-mediated degradation. The p62 is an endogenous negative regulator of the STING and induces its autophagic degradation. BECN1 is also an endogenous cGAS inhibitor and their interaction removes Rubicon (an autophagy inhibitor) from the BECN1 that induces autophagy to remove cytosolic DNA. Hence, autophagy serves to remove cytosolic DNA without inducing inflammatory damage. Failure of autophagy increases inflammatory recognition of cytosolic DNAs by different cytosolic PRRs. On the other hand TLR9 is present in the ER during resting stages as soon as cytosolic CpG DNAs or host DNA enter into the endosome or endolysosomes TLR9 also migrates there and recognizes them as a crucial DAMP. TLR9 activation induces MyD88-dependent downstream signaling pathway to activate IRF3-based type 1 IFN production and NF-κB-mediated pro-inflammatory cytokine generation to cause inflammation and inflammatory diseases. MyD88 has a TIR domain and death domain (DD). The TIR domain of MyD88 activates interleukin-1 receptor-associated kinase-4 (IRAK-4) and IRAK-1. IRAK-4 subsequently recruits TRAF6 to activate transforming growth factor-β associated kinase 1 (TAK1). TAK1 is linked to TRAF6 via TAB2 adaptor protein, whereas TAB1 adaptor protein interacts constitutively with TAK1 and induces TAK1 kinase activity. TAK1 then phosphorylates IκB kinase (IKK) complex through K63-linked ubiquitination of NEMO (NF-κB essential modulator), an IκB kinase regulatory subunit that is critical for the NF-κB, IRF3, and MAPK signaling.
Paper: The Trinity of cGAS, TLR9, and ALRs Guardians of the Cellular Galaxy Against Host-Derived Self-DNA. Vijay Kumar. Front Immunol. 2020;11:624597. PMC7905024, Figure 1
Pathway figure: CGAS-STING and TLR9 signaling in response to the recognition of host-derived self-DNA as a DAMP
